5-HT2A SEROTONIN RECEPTOR BIOLOGY: Interacting proteins, kinases and paradoxical regulation
5-HT2A SEROTONIN RECEPTOR BIOLOGY: Interacting proteins, kinases and paradoxical regulation. Bryan L Roth. Neuropharmacology. ;61(3):348-354. PMC3110590, Figure 3

Shown is our current understanding of the cellular mechanisms by which agonists and antagonists can induce receptor internalization and down-regulation. Both agonists and antagonists internalize 5-HT2A receptors via the endosome-clathrin coated pit pathway. Whether arrestins are crucial scaffolds for internalization is cell-type specific. Once receptors are internalized they may be recycled to the cell surface or, following chronic drug exposure, degraded via lysosomes and, perhaps, other pathways (e.g. ubiquitination).

Possible Homo sapiens genes, matched automatically to the figure's text: CLTA, CLTB, CLTC, RPS6KA3, SAG
